The YiaA-YiaB (YiaAB) Family (TC 9.B.44)

Transporter Classification Database family. Class 9: Incompletely Characterized Transport Systems; subclass 9.B: Putative transport proteins.

The YiaAB family (COG4682; 4 TMSs and COG4298; 2 TMSs) includes two paralogous 4 TMS proteins in E. coli which map adjacent to each other, YiaA (145 aas) and YiaB (117 aas). The topology of YiaB is established with both the N- and C-termini in the cytoplasm (Drew et al., 2002). This protein is apparently present only in E. coli and Shigella. In both YiaA and YiaB, peaks 1 and 3 are much more hydrophobic than peaks 2 and 4, and the first halves are homologous to the second halves. All homologues are from bacteria. No functional data are available for these proteins, and many organisms that possess homologues do not necessarily have two. Many bacteria have only YiaA, not a YiaB. Many bacteria have 2 TMS homologues. For example, Deinococcus radiodurans has a 95 aa homologue (AAF10670) which is predicted to have 2 TMSs, and it is the equivalent of the first half of YiaA. Another homologue in Herpetosiphon aurantiacus (94 aas; EAU15084) has 2 TMSs with a C-terminal hydrophilic extension. Another homologue from Xanthomonas oryzae (gi#58583127) is of 227 aas, has 2 TMS (COG4682) domains linked to a VgrG hydrophilic domain of unknown function. The VgrG domain is found in many bacterial proteins.